Microbial-metabolite-mediated regulation of ferroptosis in CRC
Gut Microbiota and Ferroptosis in Colorectal Cancer: A Comprehensive Review of Mechanisms and Therapeutic Strategies to Overcome Immune Checkpoint Resistance. Yingchang Cai, et al. Biomolecules. 2025 Nov;15(11). PMC12650105, F1

Schematic of microbial-metabolite-mediated regulation of ferroptosis in CRC. Short-chain fatty acids (SCFAs) downregulate key antioxidant genes (GPX4 and SLC7A11) and upregulate the lipid-metabolizing enzyme ACSL4, thereby promoting lipid peroxidation and ferroptosis. Polyamines enhance GPX4 protein stability, increasing cellular resistance to ferroptosis. Conversely, indole-3-acrylic acid (IDA) activates the AHR signaling pathway, leading to ALDH1A3 upregulation and increased NADH production, which fuels the FSP1/CoQ10 antioxidant axis and confers ferroptosis resistance. This schematic highlight how microbial metabolites directly target critical nodes in ferroptosis regulation. Red arrows represent inhibitory effects, and green arrows represent promotive effects. Abbreviations: AHR, Aryl Hydrocarbon Receptor; GPX4, Glutathione Peroxidase 4; LPO, Lipid Peroxidation; ROS, Reactive Oxygen Species; DCA, Deoxycholic Acid; TFRC, Transferrin Receptor; Ferroportin, Iron Export Protein; NCOA4, Nuclear Receptor Coactivator 4; SLC7A11, Solute Carrier Family 7 Member 11; RSL3, RAS-Selective Lethal compound 3 (a known ferroptosis inducer); FSP1, Ferroptosis Suppressor Protein 1; CoQ10, Coenzyme Q10; ALDH1A3, Aldehyde Dehydrogenase 1 Family Member A3; NADH, Nicotinamide Adenine Dinucleotide (reduced form); IDA, Indole-3-Acrylic Acid; DAMPs, Damage-Associated Molecular Patterns

Possible Homo sapiens genes, matched automatically to the figure's text: AHR, GPX4, TFRC, LPO, ALDH1A3, SLC7A11, NCOA4
